Pathway figure: Vascular Ageing: Mechanisms, Risk Factors, and Treatment Strategies
Paper: Vascular Ageing: Mechanisms, Risk Factors, and Treatment Strategies. Jingyuan Ya, et al. Int J Mol Sci. 2023 Jul;24(14):11538. PMC10380571, F2
Text mining of the figure suggests these Homo sapiens genes: RNF168, ATRIP, ATM, CDK2, ATR, CDK4, CDK6

Caption: Triggers and general signalling pathways of cellular senescence. Telomere attrition, telomeric DNA damage, shelterin protein downregulation, and damages accumulated on non-telomeric DNA from other stimuli collectively trigger the DNA damage response (DDR) and p16/pRb pathway, resulting in either temporary cell cycle arrest for the DNA repair process or permanent cell cycle arrest, known as cellular senescence. DDR involves a series of processes. While the MRN (MRE11-RAD50-NBS1) complex, accompanied by activation of ataxia telangiectasia mutated (ATM)/Cell Cycle Checkpoint kinase-2 (CHK2), is implicated in DNA double-strand breaks, the 9-1-1 (RAD9-RAD1-HUS1) complex, leading to activation of ATM and rad3-related (ATR)/CHK1, is implicated in DNA single-strand breaks. Once activated, checkpoint kinases CHK1 and CHK2 trigger cell cycle arrest by inhibiting cyclin-dependent kinase 2 (CDK2) activation through the p53/p21 and CDC25 pathways. The accumulation of telomeric and non-telomeric DNA damage induces the expression of p16INK4A. The P16 protein inhibits CDK 4/6, thereby suppressing Rb phosphorylation and the release of E2F translation factor, which is crucial for cell cycle progression. RNF: ring finger containing nuclear factor; 53BP1: P53-binding protein 1; BRCA1: breast cancer type 1; RPA: replication protein A; ATRIP: ATR-interacting protein; TopBP1: DNA Topoisomerase II Binding protein 1; CDC: cell division cycle; TIN: telomeric repeat binding factor 1/2-interacting nuclear factor 2; TRF: telomeric repeat binding factor; RAP1: repressor/activator protein 1; POT1: protection of telomeres 1; TPP1: POT1-interacting protein 1.
